LZTS2
Organism: Homo sapiens
Identifier: Q9BRK4
Protein name: Leucine zipper putative tumor suppressor 2

Regulation collected from pathway and interaction resources:
1. PAK5 (Serine/threonine-protein kinase PAK 5) acts on LZTS2 [HPRD, PhosphoPoint, SPIKE; PMID 16189514, 16713569]
2. CSNK1D (Casein kinase I isoform delta) acts on LZTS2 [HuRI, PhosphoSite; PMID 33420362]
3. AR (Androgen receptor) regulates transcription of LZTS2 [HTRIdb; PMID 20610535]
4. Phosphorylation at Ser220 by CSNK1D [PhosphoSite]
5. Phosphorylation at Ser224 by CSNK1D [PhosphoSite]
6. Phosphorylation at Ser273 by CSNK1D [PhosphoSite]
7. Phosphorylation at Ser277 by CSNK1D [PhosphoSite]
8. Binding partners, no direction known: AIRIM [HuRI, IntAct; PMID 25416956, 32296183]; ATPAF2 [HINT, IntAct; PMID 25910212, 25416956]; BAHD1 [HuRI, IntAct; PMID 21516116, 25416956, 32296183]; BYSL [HuRI, InnateDB, IntAct; PMID 25416956, 32296183]; CBX8 [HuRI, IntAct; PMID 25416956, 32296183]; CCDC85B [HPRD, SPIKE; PMID 16189514]; DCUN1D1 [HuRI, IntAct; PMID 25416956, 32296183]; DYRK1A [HINT, IntAct, Lit-BM-17; PMID 23602568, 33961781, 26186194]; DYRK1B [HINT, IntAct, Lit-BM-17; PMID 23602568, 32707033, 33961781]; FAM161A [HuRI, IntAct; PMID 25416956, 32296183]; FKBP6 [HINT, IntAct; PMID 25910212, 25416956, 31515488]; GEM [HuRI, IntAct; PMID 25416956, 32296183]; GFI1B [HPRD, SPIKE; PMID 16713569]; GPANK1 [HuRI, IntAct; PMID 21516116, 32296183]; HOXB9 [HuRI, IntAct; PMID 21516116, 32296183]; HSPD1 [HINT, IntAct; PMID 25910212, 21516116, 25416956]; IQCN [HINT, IntAct; PMID 33961781, 25416956]; KAT5 [HuRI, IntAct; PMID 25416956, 32296183]; MAB21L3 [HuRI, IntAct; PMID 25416956, 32296183]; MAPK1 [HuRI, IntAct; PMID 32296183]; NCK2 [HINT, IntAct; PMID 26871637, 25416956]; POLDIP3 [HuRI, IntAct; PMID 25416956, 32296183]; PQBP1 [HINT, IntAct; PMID 26871637, 25416956]; QARS1 [HuRI, IntAct; PMID 25416956, 32296183]; RAD51D [HINT, HuRI, IntAct; PMID 25910212, 25416956, 32296183]; RBPMS [HPRD, SPIKE; PMID 16189514, 16713569]; RHOXF2 [HPRD, SPIKE; PMID 16189514]; RIN1 [HINT, HuRI, IntAct; PMID 26871637, 25416956, 32296183]; SUV39H1 [HuRI, IntAct; PMID 25416956, 32296183]; THAP7 [HuRI, IntAct; PMID 25416956, 32296183]
9. Binding partners, no direction known: TNIP3 [HuRI, IntAct; PMID 25416956, 32296183]; TRAF2 [HPRD, SPIKE; PMID 16189514, 16713569]; TRIM29 [HPRD, IntAct, SPIKE; PMID 16189514, 25416956, 16713569]; USP2 [HuRI, IntAct; PMID 25416956, 32296183]; ZGPAT [HINT, HuRI, IntAct; PMID 26871637, 25416956, 32296183]; ZNF408 [HINT, HuRI, IntAct; PMID 33961781, 32296183]; ZNF417 [HuRI, IntAct; PMID 25416956, 32296183]; ZNF572 [HuRI, IntAct; PMID 25416956, 32296183]; ZNF581 [HPRD, IntAct, SPIKE; PMID 16189514, 25416956, 16713569]

Intercellular roles and location: intracellular